Published model iPP668: Transport, Mitochondrial
Organism: an organism that the file does not name
82 reactions.
The model file names no subsystems; reactions are grouped by the subsystem or pathway that their identifiers have in BiGG, VMH, KEGG or MetaCyc, so a group may be only a fragment of its pathway.

1. 2 Dehydro 3 deoxy D arabino heptonate7 phohsphate mitochondrial transport via diffusion
   2dda7p [cytoplasm] ⇌ 2dda7p [mitochondria]

2. 2 Dehydropantoate mitochondrial transport
   2dhp [cytoplasm] ⇌ 2dhp [mitochondria]

3. 2 Methylbutanal transport  mitochondrial
   2mbald [cytoplasm] ⇌ 2mbald [mitochondria]

4. 2 methyl 1 butanol transport  mitochondrial
   2mbtoh [cytoplasm] ⇌ 2mbtoh [mitochondria]

5. 2 methylpropanal transport  mitochondrial
   2mppal [cytoplasm] ⇌ 2mppal [mitochondria]

6. 2obut transporter  mitochondrial
   2obut [cytoplasm] ⇌ 2obut [mitochondria]

7. 2 oxoadipate transport out of mitochondria via diffusion
   2oxoadp [mitochondria] → 2oxoadp [cytoplasm]

8. 2 phenylethanol reversible transport  mitochondrial
   2phetoh [mitochondria] ⇌ 2phetoh [cytoplasm]

9. 3  4 hydroxyphenyl pyruvate mitochondrial transport via proton symport
   34hpp [cytoplasm] + h [cytoplasm] ⇌ 34hpp [mitochondria] + h [mitochondria]

10. 2 Isopropylmalate transport  diffusion  mitochondrial
   3c3hmp [cytoplasm] ⇌ 3c3hmp [mitochondria]

11. 3 Hexaprenyl 4 5 dihydroxybenzoate transport  mitochondrial
   3dh5hpb [cytoplasm] ⇌ 3dh5hpb [mitochondria]

12. 3 methylbutanal transport  mitochondrial
   3mbald [cytoplasm] ⇌ 3mbald [mitochondria]

13. 3 methyl 2 oxobutanoate transport  diffusion  mitochondrial
   3mob [cytoplasm] ⇌ 3mob [mitochondria]

14. 3 Methyl 2 oxopentanoate transport  diffusion  mitochondrial
   3mop [cytoplasm] ⇌ 3mop [mitochondria]

15. 3 Octaprenyl 4 hydroxybenzoate mitochondrial transport
   3ophb_5 [cytoplasm] ⇌ 3ophb_5 [mitochondria]

16. 4 Aminobenzoate mitochondrial transport via diffusion
   4abz [cytoplasm] ⇌ 4abz [mitochondria]

17. 4 Hydroxybenzoate mitochondrial transport
   4hbz [cytoplasm] ⇌ 4hbz [mitochondria]

18. Acetaldehyde mitochondrial diffusion
   acald [mitochondria] ⇌ acald [cytoplasm]

19. O acetylcarnintine transport into mitochondria via diffusion
   acrn [cytoplasm] → acrn [mitochondria]

20. Acetate transport  mitochondrial
   ac [cytoplasm] ⇌ ac [mitochondria]

21. S adenosyl L homocysteine reversible transport  mitochondrial
   ahcys [cytoplasm] ⇌ ahcys [mitochondria]

22. Alanine transport from mitochondia to cytoplasm
   ala-L [mitochondria] → ala-L [cytoplasm]

23. S Adenosyl L methionine reversible transport  mitochondrial
   amet [cytoplasm] ⇌ amet [mitochondria]

24. Citrate transport  mitochondrial
   cit [cytoplasm] + pep [mitochondria] ⇌ cit [mitochondria] + pep [cytoplasm]

25. Citrate transport  mitochondrial
   cit [cytoplasm] + mal-L [mitochondria] ⇌ cit [mitochondria] + mal-L [cytoplasm]

26. Citrate transport  mitochondrial
   cit [cytoplasm] + icit [mitochondria] ⇌ cit [mitochondria] + icit [cytoplasm]

27. Malate transport  mitochondrial
   mal-L [cytoplasm] + pi [mitochondria] ⇌ mal-L [mitochondria] + pi [cytoplasm]

28. CO2 transport  diffusion   mitochondrial
   co2 [cytoplasm] ⇌ co2 [mitochondria]

29. CoA transporter  mitochondrial   irreversible
   coa [cytoplasm] → coa [mitochondria]

30. Carnithine acetylcarnithine carrier  mitochondrial
   acrn [cytoplasm] + crn [mitochondria] → acrn [mitochondria] + crn [cytoplasm]

31. L carnitine transport out of mitochondria via diffusion
   crn [mitochondria] → crn [cytoplasm]

32. CTPCMP antiport
   cmp [mitochondria] + ctp [cytoplasm] + 2 h [cytoplasm] → cmp [cytoplasm] + ctp [mitochondria] + 2 h [mitochondria]

33. Dihydroxyacetone phosphate transport  mitochondrial
   dhap [mitochondria] → dhap [cytoplasm]

34. Dhnpt mitochondrial transport, EC 5.1.99.
   dhnpt [cytoplasm] ⇌ dhnpt [mitochondria]

35. Dihydropteroate mitochondrial transport via diffusion
   dhpt [cytoplasm] ⇌ dhpt [mitochondria]

36. Ethanol transport to mitochondria  diffusion
   etoh [cytoplasm] ⇌ etoh [mitochondria]

37. Fatty acyl ACP mitochondrial transport
   ddcaACP [mitochondria] → ddcaACP [cytoplasm]

38. Fatty acyl ACP mitochondrial transport
   myrsACP [mitochondria] → myrsACP [cytoplasm]

39. Fatty acyl ACP mitochondrial transport
   palmACP [mitochondria] → palmACP [cytoplasm]

40. Fatty acyl ACP mitochondrial transport
   hdeACP [mitochondria] → hdeACP [cytoplasm]

41. Fatty acyl ACP mitochondrial transport
   ocdcaACP [mitochondria] → ocdcaACP [cytoplasm]

42. Fatty acyl ACP mitochondrial transport
   octeACP [mitochondria] → octeACP [cytoplasm]

43. Fatty acyl ACP mitochondrial transport
   ocdcyaACP [mitochondria] → ocdcyaACP [cytoplasm]

44. FADFMN antiport
   fad [cytoplasm] + fmn [mitochondria] → fad [mitochondria] + fmn [cytoplasm]

45. Glycoaldehyde mitochondrial transport
   gcald [cytoplasm] ⇌ gcald [mitochondria]

46. L glutamate transport into mitochondria via hydroxide ion antiport
   glu-L [cytoplasm] + oh1 [mitochondria] → glu-L [mitochondria] + oh1 [cytoplasm]

47. Phosphate transport via hydroxide ion symport  mitochondrial
   oh1 [mitochondria] + pi [cytoplasm] ⇌ oh1 [cytoplasm] + pi [mitochondria]

48. Glutamate transport  uniporter   mitochondrial
   glu-L [cytoplasm] → glu-L [mitochondria]

49. Glycerol 3 phosphate shuttle
   glyc3p [cytoplasm] → glyc3p [mitochondria]

50. Glycine mitochondrial transport via proton symport
   gly [cytoplasm] + h [cytoplasm] ⇌ gly [mitochondria] + h [mitochondria]

51. GTPGDP translocase  mitochondrial  electroneutral
   gdp [mitochondria] + gtp [cytoplasm] + h [cytoplasm] → gdp [cytoplasm] + gtp [mitochondria] + h [mitochondria]

52. H2O transport  mitochondrial
   h2o [cytoplasm] ⇌ h2o [mitochondria]

53. Hydroxymethylglutaryl CoA reversible mitochondrial transport
   hmgcoa [cytoplasm] ⇌ hmgcoa [mitochondria]

54. Isoamyl alcohol transport  mitochondrial
   iamoh [cytoplasm] ⇌ iamoh [mitochondria]

55. Isobutyl alcohol transport  mitochondrial
   ibutoh [cytoplasm] ⇌ ibutoh [mitochondria]

56. Indole 3 acetaldehyde mitochondrial transport via diffusion
   id3acald [cytoplasm] ⇌ id3acald [mitochondria]

57. Isoleucine transport from mitochondria to cytosol
   ile-L [mitochondria] → ile-L [cytoplasm]

58. Tryptophol transport  mitochondrial
   ind3eth [cytoplasm] ⇌ ind3eth [mitochondria]

59. Isopentenyl diphosphate transport  mitochondrial
   ipdp [cytoplasm] ⇌ ipdp [mitochondria]

60. NH3 mitochondrial transport
   nh4 [cytoplasm] ⇌ nh4 [mitochondria]

61. O2 transport  diffusion
   o2 [cytoplasm] ⇌ o2 [mitochondria]

62. Oxaloacetate transport  mitochondrial
   h [cytoplasm] + oaa [cytoplasm] ⇌ h [mitochondria] + oaa [mitochondria]

63. Ornithine mitochondrial transport via proton antiport
   h [cytoplasm] + orn [mitochondria] ⇌ h [mitochondria] + orn [cytoplasm]

64. 2 oxodicarboylate transporter  mitochondrial
   akg [mitochondria] + oxag [cytoplasm] ⇌ akg [cytoplasm] + oxag [mitochondria]

65. Phenylacetaldehyde transport  mitochondrial
   pacald [cytoplasm] ⇌ pacald [mitochondria]

66. Pantothenate mitochondrial transport
   pant-R [cytoplasm] ⇌ pant-R [mitochondria]

67. All trans Pentaprenyl diphosphate transport  mitochondrial
   pendp [cytoplasm] ⇌ pendp [mitochondria]

68. Phosphate transporter  mitochondrial
   h [cytoplasm] + pi [cytoplasm] ⇌ h [mitochondria] + pi [mitochondria]

69. Pyruvate mitochondrial transport via proton symport
   h [cytoplasm] + pyr [cytoplasm] ⇌ h [mitochondria] + pyr [mitochondria]

70. Serine mitochondrial transport via proton symport
   h [cytoplasm] + ser-L [cytoplasm] ⇌ h [mitochondria] + ser-L [mitochondria]

71. Thiamine diphosphate transport  mitochondria
   thmpp [cytoplasm] → thmpp [mitochondria]

72. Threonine mitochondrial transport via proton symport
   h [cytoplasm] + thr-L [cytoplasm] ⇌ h [mitochondria] + thr-L [mitochondria]

73. Tyrosine mitochondrial transport via proton symport
   h [cytoplasm] + tyr-L [cytoplasm] ⇌ h [mitochondria] + tyr-L [mitochondria]

74. UTPUMP antiport
   2 h [cytoplasm] + ump [mitochondria] + utp [cytoplasm] → 2 h [mitochondria] + ump [cytoplasm] + utp [mitochondria]

75. Valine reversible mitochondrial transport via proton symport
   h [cytoplasm] + val-L [cytoplasm] ⇌ h [mitochondria] + val-L [mitochondria]

76. Aspartate glutamate transporter
   asp-L [mitochondria] + glu-L [cytoplasm] → asp-L [cytoplasm] + glu-L [mitochondria]

77. Aspartate mitochondrial transport via proton symport
   asp-L [cytoplasm] + h [cytoplasm] ⇌ asp-L [mitochondria] + h [mitochondria]

78. Iron  II  uptake  mitochondrial
   fe2 [cytoplasm] → fe2 [mitochondria]

79. Iron  II  transport
   fe2 [mitochondria] → fe2 [cytoplasm]

80. Fumarate reductase  cytosolicmitochondrial, EC 1.3.5.1, 1.3.99.1
   fadh2 [mitochondria] + fum [cytoplasm] → fad [mitochondria] + succ [cytoplasm]

81. Succinate transport  mitochondrial
   pi [mitochondria] + succ [cytoplasm] → pi [cytoplasm] + succ [mitochondria]

82. Succinate fumarate transport  mitochondrial
   fum [mitochondria] + succ [cytoplasm] → fum [cytoplasm] + succ [mitochondria]